Organism: Homo sapiens
Source: miRTarBase
Content: experimentally tested microRNA to target interactions; genes are those of the organism named

Repressed targets with strong evidence (10):
- ABCA1 (ATP binding cassette subfamily A member 1): Luciferase reporter assay, Northern blot, qRT-PCR, Western blot; PMID 26437365
- AKT2 (AKT serine/threonine kinase 2): Luciferase reporter assay, qRT-PCR, Western blot; PMID 27878305
- CDKN1B (cyclin dependent kinase inhibitor 1B): Luciferase reporter assay, Western blot; PMID 27292025
- CENPF (centromere protein F): Luciferase reporter assay, Western blot; PMID 27292025
- GAS1 (growth arrest specific 1): Luciferase reporter assay, qRT-PCR, Western blot; PMID 26609469
- SERPINH1 (serpin family H member 1): Luciferase reporter assay, Western blotting, Immunohistochemistry (IHC), qRT-PCR; PMID 32235846
- SMAD4 (SMAD family member 4): Luciferase reporter assay, Western blotting, qRT-PCR (site UUUAGAACUUU); PMID 35006577
- SUB1 (SUB1 regulator of transcription): Luciferase reporter assay, qRT-PCR; PMID 33066457
- TGIF2 (TGFB induced factor homeobox 2): Luciferase reporter assay, qRT-PCR; PMID 26638007
- TLR3 (toll like receptor 3): Luciferase reporter assay, Western blotting, qRT-PCR, ELISA; PMID 31947624

Weak evidence from CLASH, PMID 23622248 (2):
- ACTR1A (actin related protein 1A)
- GALK2 (galactokinase 2)

Weak evidence from HITS-CLIP, PMID 19536157 (9):
CHCHD3, GRIN2A, GRK1, PPP1CB, RASL11A, SRD5A1, SYNRG, TMSB4X, TTLL12

Weak evidence from HITS-CLIP, PMID 23313552 (5):
PDPK1, RBMXL1, SRSF2, SIKE1, C1orf52

Weak evidence from HITS-CLIP, PMID 23706177 (1):
ZDBF2

Weak evidence from HITS-CLIP, PMID 23824327 (16):
MAGEF1, KLF13, BTD, CACNA1A, TTPAL, AFF2, MTX3, CRISPLD2, CST3, XTBD1, COL9A2, SHOX2, TRIP11, MX2, TNS1, CHRM3

Weak evidence from HITS-CLIP, PMID 27418678 (2):
- IFTAP (intraflagellar transport associated protein)
- POU2F1 (POU class 2 homeobox 1)

Weak evidence from Immunofluorescence, qRT-PCR, PMID 27591428 (1):
- PLIN2 (perilipin 2)

Weak evidence from PAR-CLIP, HITS-CLIP, PMID 21572407 (1):
UBR3

Weak evidence from PAR-CLIP, PMID 20371350 (3):
- ID4 (inhibitor of DNA binding 4)
- AASDHPPT (aminoadipate-semialdehyde dehydrogenase-phosphopantetheinyl transferase)
- RPL41 (ribosomal protein L41)

Weak evidence from PAR-CLIP, PMID 21572407 (5):
- BOC (BOC cell adhesion associated, oncogene regulated)
- DROSHA (drosha ribonuclease III)
- RCAN2 (regulator of calcineurin 2)
- SYAP1 (synapse associated protein 1)
- VAV3 (vav guanine nucleotide exchange factor 3)

Weak evidence from PAR-CLIP, PMID 22012620 (4):
AAK1, CCDC43, HIC2, SCML2

Weak evidence from PAR-CLIP, PMID 22100165 (11):
- OAS2 (2'-5'-oligoadenylate synthetase 2)
- TMEM106B (transmembrane protein 106B)
- SH3GLB1 (SH3 domain containing GRB2 like, endophilin B1)
- TPST2 (tyrosylprotein sulfotransferase 2)
- FAM120AOS (family with sequence similarity 120 member A opposite strand)
- CDADC1 (cytidine and dCMP deaminase domain containing 1)
- STK17A (serine/threonine kinase 17a)
- POFUT3 (protein O-fucosyltransferase 3)
- MOB3B (MOB kinase activator 3B)
- CCDC80 (coiled-coil domain containing 80)
- SLC30A7 (solute carrier family 30 member 7)

Weak evidence from PAR-CLIP, PMID 22291592 (1):
RBM24

Weak evidence from PAR-CLIP, PMID 23446348 (5):
CALR, CSTF1, KHSRP, PRORP, ZSCAN25

Weak evidence from PAR-CLIP, PMID 23592263 (4):
CYP1B1, ATP5MC3, APC2, TET3

Weak evidence from PAR-CLIP, PMID 24398324 (1):
CDCA4

Weak evidence from PAR-CLIP, PMID 26701625 (4):
GPATCH3, GPR61, TRAF7, VGLL2

Weak evidence from PAR-CLIP, PMID 27292025 (3):
- HLA-DRB1 (major histocompatibility complex, class II, DR beta 1)
- LNPK (lunapark, ER junction formation factor)
- SUGT1 (SGT1 assembly cochaperone of MIS12 kinetochore complex)

Weak evidence from TRAP, PMID 24510096 (1):
- MYC (MYC proto-oncogene, bHLH transcription factor)

microRNA: hsa-miR-148a-5p
